Organism: Homo sapiens
Source: PhosphoSitePlus kinase-substrate dataset
Notation: residue and position, then seven residues on each side, with modifiable residues in lower case

Substrates (5):
- PNPLA8 (patatin like domain 8, phospholipase A2): S511 ELYRKLGsDVFsQNV in Patatin (in vivo)
- SFPQ (splicing factor proline and glutamine rich): S283 EGFkANLsLLRRPGE (in vitro); S8 MSRDRFrsrGGGGGG (in vitro)
- EIF4E (eukaryotic translation initiation factor 4E): S209 DtATksGsttKNRFV (in vivo); S209 DtATksGsttKNRFV (in vivo and in vitro); S209 DtATksGsttKNRFV (in vivo and in vitro, mouse kinase)
- SPRY2 (sprouty RTK signaling antagonist 2): S112 APLSRSIsTVssGsR (in vivo and in vitro); S121 VssGsRSsTRtSTSs (in vivo and in vitro)
- HNRNPA1 (heterogeneous nuclear ribonucleoprotein A1): S192 EMASAsssQrGrsGs (in vitro); S364 yGGssssssyGsGrr (in vitro); S363 GyGGssssssyGsGr (in vitro); S362 GGyGGssssssyGsG (in vitro)

Kinase: MKNK1 (MAPK interacting serine/threonine kinase 1)
